EC 3.5.2.6: beta-lactamase (BRENDA) (part 35 of 44)
Reaction: A beta-lactam + H2O = a substituted beta-amino acid

Source tissue:
- isolated from Homo sapiens urine; Klebsiella aerogenes [Perilli 2008]
- screening and identification of MBLs from human clinical isolates, resistance phenotypes, overview; Pseudomonas aeruginosa [Pena 2008]
- cell culture; Enterobacter cloacae, Pseudomonas aeruginosa, Pseudomonas putida, Serratia marcescens, Klebsiella pneumoniae, Acinetobacter sp. [Picao 2008]
- cell culture (strain DU25151/00); Pseudomonas putida [Koh 2008]
- commercial preparation; Enterobacter cloacae [Pelto 2010]

Post-translational modification:
- phospholipoprotein; Bacillus licheniformis [Yamamoto 1976]
- phosphoprotein (phosphorylated Ser70 in BlaC following inactivation by dibenzoyl phosphate); Mycobacterium tuberculosis [White 2019]
- proteolytic modification (mature enzyme is generated by cleavage of a 26-amino acid signal peptide); Pseudomonas putida [Koh 2008]

Variants:
- TEM-107 extended-spectrum beta-lactamase detected in a Klebsiella pneumoniae clinical isolate has a Gly238Ser substitution compared to the TEM-43 beta-lactamase; Klebsiella pneumoniae [Lee 2011]
- a VIM-2 enzyme inserted in integron In58, in an isolate from a female cystic fibrosis patient, is resistant to all antimicrobial agents tested except colistin, this isolate presented a unique random amplified polymorphic DNA, RAPD, type, overview; Pseudomonas aeruginosa [Cardoso 2008]
- analysis of 516 mutated enzymes that acquired the ceftazidime-hydrolyzing activity, and identification of twelve positions with single amino acid substitutions, co-localized at the active-site pocket area. single amino acid substitutions are found at positions C89, N136, L162, R164, E166, L169, N170, T171, A172, P174, D176, D179. All substitutions cause a congruent effect, expanding the space in a conserved structure called the omega loop, which in turn increased flexibility at the active site; Burkholderia thailandensis [Yi 2012]
- construction of diverse mutant of the beta-lactamase inhibitor protein BLIP by alanine scanning mutation; Klebsiella pneumoniae [Zhang 2004]
- construction of diverse mutants of the beta-lactamase inhibitor protein BLIP by alanine scanning mutation; Serratia marcescens, Bacillus anthracis, Escherichia coli [Zhang 2004]
- gene knockout mutant, KJDELTAL1. Induction of the L1 and L2 genes is differentially regulated; Stenotrophomonas maltophilia [Hu 2008b]
- gene knockout mutant, KJDELTAL2. Induction of the L1 and L2 genes is differentially regulated; Stenotrophomonas maltophilia [Hu 2008b]
- generation of an enzyme-deletion mutant of strain CIP104536; Mycobacteroides abscessus [Dubee 2015]
- identification of blaSHV gene mutants SHV-2a, SHV5 et SHV1, that do not seem to be ESBLs, overview; Pseudomonas aeruginosa [Kalai Blagui 2008a]
- identification of two variants that confer elevated resistance to cefotaxime but decreased resistance to other antibiotics. These variants are circularly permuted in the omega-loop proximal to the active site. One variant is circularly permuted such that the key catalytic residue Glu166 is located at the N-terminus of the mature protein; Escherichia coli [Guntas 2012]
- insertion of a circularly permuted TEM-1 beta-lactamase gene into the maltose binding protein leads to protein RG13, which exhibits allostery. RG13 is positively regulated by maltose yet is inhibited by Zn2+ at low millimolar concentration. The structure reveals that the maltose binding protein and TEM-1 domains are in close proximity connected via two linkers and a zinc ion bridging both domains. By bridging both TEM-1 and MBP, Zn2+ acts to twist tie the linkers thereby partially dislodging a linker between the two domains from its original catalytically productive position in TEM-1. This linker 1 contains residues normally part of the TEM-1 active site including the critical beta3 and beta4 strands important for activity. Mutagenesis of residues comprising the crystallographically observed Zn2+ site only slightly affect Zn2+ inhibition 2- to 4fold. Structural analysis indicates that the linker attachment sites on maltose binding protein are at a site that, upon maltose binding, harbors both the largest local Calpha distance changes and displays surface curvature changes. Maltose activation and zinc inhibition of RG13 are hypothesized to have opposite effects on productive relaxation of the TEM-1 beta3 linker region via steric and/or linker juxtapositioning mechanisms; Escherichia coli [Ke 2012]
- investigation of the potential for increased recognition of an extended-spectrum cephalosporin by targeted sequence variation in TEM-1; plasmid pQE32Chl17 [De Wals 2009]
- lactamase CoCo-L1, enzyme containing transition metal ions other than Zn(2+), prepared and characterized by kinetic and spectroscopic studies; Escherichia coli [Hu 2009a]
- lactamase Cu-L1, Cu-containing analog of metallo-beta-lactamase L1. Enzyme containing transition metal ions other than Zn(2+), prepared and characterized by kinetic and spectroscopic studies; Escherichia coli [Hu 2009a]
- lactamase Ni-L1, Ni-containing analog of metallo-beta-lactamase L1. Enzyme containing transition metal ions other than Zn(2+), prepared and characterized by kinetic and spectroscopic studies; Escherichia coli [Hu 2009a]
- lactamase NiZn-L1, enzyme containing transition metal ions other than Zn(2+), prepared and characterized by kinetic and spectroscopic studies; Escherichia coli [Hu 2009a]
- lactamase ZnCo-L1, enzyme containing transition metal ions other than Zn(2+), prepared and characterized by kinetic and spectroscopic studies; Escherichia coli [Hu 2009a]
- lactamase ZnFe-L1, enzyme containing transition metal ions other than Zn(2+), prepared and characterized by kinetic and spectroscopic studies; Escherichia coli [Hu 2009a]
- lactamase ZnNi-L1, enzyme containing transition metal ions other than Zn(2+), prepared and characterized by kinetic and spectroscopic studies; Escherichia coli [Hu 2009a]
- lactamase ZnZn-L1, enzyme containing transition metal ions other than Zn(2+), prepared and characterized by kinetic and spectroscopic studies; Escherichia coli [Hu 2009a]
- large scale mutant screening, construction of four deletion mutations in a class A beta-lactamase PenA, each conferring an extended substrate spectrum. Single-amino-acid deletions T171del, I173del, and P174del and a two-amino-acid deletion, R165_T167delinsP, occurr in the omega loop, increasing the flexibility of the binding cavity. The four additional deletion mutations in PenA extend the substrate spectrum, in addition to the characterized E168del mutation. The mutations are potential future mutations conferring high-level ceftazidime resistance on isolates from clinical settings, compared with amino acid substitution mutations. MIC values of mutant enzymes for antibiotics ceftazidime, amoxicillin, amoxicillin-clavulanic acid, cefotaxime, ceftriaxone, cefepime, and meropenem, overview. None of the deletion mutations confer resistance to cefepime, a fourth-generation cephalosporin, or to meropenem, a carbapenem subgroup member, but the deletion mutations exhibit various profiles of resistance to expanded-spectrum cephalosporins; Burkholderia thailandensis [Hwang 2014]
- mutagenesis is performed to better understand the basis of the inhibitor-resistant phenotype in SHV, examination of the role of a second-shell residue, Asn276; synthetic construct [Drawz 2009]
- no significant loss in thermal stability for the point mutants compared to the wild-type enzyme; Escherichia coli [Avci 2016]
- overproduction of a metallo-beta-lactamase by a strong promoter causes high-level imipenem resistance in a strain KG2505, PAO1 derivative without an AmpC beta-lactamase and a Mex-AB-OprM efflux pump, derived from a clinical human isolate of Pseudomonas aeruginosa, overview; Pseudomonas aeruginosa [Takeda 2008]
- replacement, separately or simultaneously, three of the ESBL alpha helices with prototype amphiphatic helices from a catalog of secondary structure elements. Although the substitutes bear no sequence similarity to the originals and pertain to unrelated protein families, all the engineered ESBL variants fold in native like structures with in vitro and in vivo enzymic activity. The triple substituted variant resembles a primitive protein, with folding defects such as a strong tendency to oligomerization and very low stability. It mimics a non homologous recombinant abandoning the family sequence space while preserving fold; Bacillus licheniformis [Risso 2009]
- the amino acid substitutions N132G, R164A, R244A, and R276E explain the broad specificity of the enzyme, relatively low penicillinase activity, and resistance to clavulanic acid; Mycobacterium tuberculosis [Wang 2006]
- A123C (stability towards cloxacillin not enhanced); Bacillus cereus [Thornewell 1992]
- A172E (random mutagenesis); Burkholderia thailandensis [Hwang 2014]
- A172P (random mutagenesis); Burkholderia thailandensis [Hwang 2014]
- A172T (random mutagenesis); Burkholderia thailandensis [Hwang 2014]
- A172V (random mutagenesis); Burkholderia thailandensis [Hwang 2014]
- A233V (naturally occuring genetic variant); Escherichia coli [Makena 2015]
- A751G (in the ampC gene from strain Y56 the A751G mutation is responsible for the inactivation of beta-lactamase); Yersinia enterocolitica [de la Prieta 2006]
- A751G (inactive); Yersinia enterocolitica [de la Prieta 2006]
- A751G (mutant, inactive); Yersinia enterocolitica [de la Prieta 2006]
- A77C (stability towards cloxacillin not enhanced); Bacillus cereus [Thornewell 1992]
- C221S (mutant catalytic activity on the burst phase is similar to that of the wild type BcII); Bacillus cereus [Badarau 2008]
- C69F (random mutagenesis); Burkholderia thailandensis [Hwang 2014]
- C69Y (random mutagenesis); Burkholderia thailandensis [Hwang 2014]
- D104A (km for benzylpenicillin and methicillin increased 2 fold, no change in catalytic activity); Bacillus cereus [Guo 1999]
- D104E (mutation results in a 1000fold enhancement in binding affinity to beta-lactamase inhibitor protein BLIP, as it restores a salt bridge to BLIP. Mutation of a neighboring residue, BLIP E73M, results in salt bridge formation between SHV-1 D104 and BLIP K74 and a 400fold increase in binding affinity. BLIP F142 cooperatively stabilizes both interactions); Klebsiella pneumoniae [Hanes 2011]
- D120A (kcat/KM is up to 425000fold lower than the wild-type enzyme. Ki-value for phosphate is 450fold lower than wild-type value); Serratia marcescens [Yamaguchi 2005]
- D120A (site-directed mutant of CphA, generated and characterized); Aeromonas hydrophila [Bebrone 2008]
- D120C (site-directed mutagenesis, reduced activity and metal binding compared to the wild-type enzyme); Stenotrophomonas maltophilia [Garrity 2004]
- D120E (kcat/KM is up to 136000fold lower than the wild-type enzyme. the Zn-Zn distance is increased by 0.3 A compared with wild-type enzyme); Serratia marcescens [Yamaguchi 2005]
- D120N (site-directed mutagenesis, reduced activity and metal binding compared to the wild-type enzyme); Stenotrophomonas maltophilia [Garrity 2004]
- D120S (site-directed mutagenesis, reduced activity and metal binding compared to the wild-type enzyme); Stenotrophomonas maltophilia [Garrity 2004]
- D120T (site-directed mutant of CphA, generated and characterized); Aeromonas hydrophila [Bebrone 2008]
- D130G/M154L (naturally occuring genetic variation); Escherichia coli [Makena 2015]
- D130N/M154L (naturally occuring genetic variation); Escherichia coli [Makena 2015]
- D170N (increase in Ki-value for clavulanic acid, little difference in the hydrolytic profile of beta-lactams compared to wild-type,no ceftazidime hydrolysis); Burkholderia pseudomallei [Keith 2005]
- D176G (random mutagenesis); Burkholderia thailandensis [Hwang 2014]
- D176N (random mutagenesis); Burkholderia thailandensis [Hwang 2014]
- D179G (activity unchanged or enhanced); Escherichia coli [Vakulenko 1999]
- D179N (activity unchanged or enhanced); Escherichia coli [Vakulenko 1999]
- D179N (random mutagenesis); Burkholderia thailandensis [Hwang 2014]
- D223A (site-directed mutagenesis, the mutation does not signifcantly affect resistance of the cells against antibiotics); Klebsiella pneumoniae [Kumar 2019]
- D66A (site-saturation mutagenesis at position 66, 8fold increase in minimum inhibitory concentration for ceftazidime compared with the wild type (0.25 to 2 microg/ml). Mutation results in only minor changes in steady-state protein levels); Escherichia coli [Leonard 2008]
- D66C (site-saturation mutagenesis at position 66. Expression of this variant is diminished relative to that of the other proteins); Escherichia coli [Leonard 2008]
- D66L (site-saturation mutagenesis at position 66, rise in resistance against ceftazidime compared with the wild type); Escherichia coli [Leonard 2008]
- D66M (site-saturation mutagenesis at position 66, rise in resistance against ceftazidime compared with the wild type. Mutation results in only minor changes in steady-state protein levels); Escherichia coli [Leonard 2008]
- D66N (site-saturation mutagenesis at position 66, mutation leads to a moderate enhancement of extended-spectrum cephalosporin resistance and an increase in cefepime and cefotaxime resistance. Mutation results in only minor changes in steady-state protein levels); Escherichia coli [Leonard 2008]
- D66P (site-saturation mutagenesis at position 66); Escherichia coli [Leonard 2008]
- D66W (site-saturation mutagenesis at position 66, mutation results in only minor changes in steady-state protein levels); Escherichia coli [Leonard 2008]
- D66Y (site-saturation mutagenesis at position 66, mutation results in only minor changes in steady-state protein levels); Escherichia coli [Leonard 2008]
- D95N (naturally occuring genetic variation); Escherichia coli [Makena 2015]
- DELTA1-17 (mutant lacking the first 17 residues, first alpha helix, reduced activity, no hydrolysis of cloxacillin); Bacillus cereus [Thornewell 1992]
- E104K (E104M increased kcat); Escherichia coli [Viadiu 1995]
- E104K (side directed mutagenesis); Klebsiella aerogenes [Perilli 2008]
- E104K/G238S; Escherichia coli [Viadiu 1995]
- E104M/G238S (E104M/G238S 1000 fold higher hydrolysis of cefotaxime); Escherichia coli [Viadiu 1995]
- E152A (site-directed mutagenesis, the mutant shows highly declined resistance to antibiotics compared to wild-type NDM-7); Klebsiella pneumoniae [Kumar 2019]
- E152A/S191A (site-directed mutagenesis, the double mutant shows 2fold reduced antibiotic resistance compared to single mutants, but substantially declined resistance compared to wild-type NDM-7); Klebsiella pneumoniae [Kumar 2019]
- E152C (ImiS mutant (ImiS[E152C]) is generated by mutating the imiS gene in pET26bimiS. Mutant exhibits very similar kinetic behavior to wild type); Aeromonas veronii bv. sobria [Sharma 2008]
- E152K (naturally occuring genetic variation); Klebsiella pneumoniae [Makena 2015]
- E162A (site-directed mutagenesis, mutation of the an omega loop glutamate, the mutant shows reduced activity against penicilin and cepahlosporin antibiotics in recombinant Escherichia coli cells and reduces the resistance level of the cells); Klebsiella pneumoniae [Kumar 2018]
- E164A (site-directed mutagenesis, mutation of the an omega loop glutamate, the mutant shows highly reduced activity against penicilin and cepahlosporin antibiotics in recombinant Escherichia coli cells and potently reduces the resistance level of the cells); Klebsiella pneumoniae [Kumar 2018]
- E166A (SHV deacylation deficient enzyme); Klebsiella pneumoniae [Helfand 2007]
- E166A (site-directed mutagenesis, inactive mutant. The Glu166Ala mutant form of BlaC has no hydrolytic activity and forms a stable acyl-enzyme complex that can be structurally characterized, suggesting that Glu166 is required for deacylation and product release); Mycobacterium tuberculosis [Chow 2013]
- E166C (mutant constructed to obtain an engineered beta-lactamase that contains an environment-sensitive fluorophore conjugated near its active site to probe the structural dynamics of the omega-loop and to detect the binding of substrates. Mutant enzyme carrying a 6-bromoacetyl-2-dimethylaminonaphthalene label shows improved binding kinetics and positive fluorescence signal toward oxyimino-cephalosporins, but shows little such effect to non-oxyimino-cephalosporins. The omega-loop adopts a less stabilized structure, and readily undergoes conformational change to accommodate the binding of bulky oxyimino-cephalosporins while no such change is observed for non-oxyimino-cephalosporins); Bacillus licheniformis [Wong 2011]
- E166D (random mutagenesis); Burkholderia thailandensis [Hwang 2014]
- E166G (random mutagenesis); Burkholderia thailandensis [Hwang 2014]
- E166K (random mutagenesis); Burkholderia thailandensis [Hwang 2014]
- E167A (site-directed mutagenesis, mutation of the an omega loop glutamate, the mutant shows reduced activity against penicilin and cepahlosporin antibiotics in recombinant Escherichia coli cells and reduces the resistance level of the cells); Klebsiella pneumoniae [Kumar 2018]
- E168del (random mutagenesis); Burkholderia thailandensis [Hwang 2014]
- E193A (site-directed mutagenesis, the mutant shows 30% reduced activity compared to the wild-type enzyme. In vivo expression of 4455E193A reduces the beta-lactam resistance for penicillin and ampicillin by twofold as compared to the expression of wild-type MSMEG_4455); Mycolicibacterium smegmatis [Bansal 2017]
- E240V (side directed mutagenesis); Klebsiella aerogenes [Perilli 2008]
- E240V (substitution increases catalytic efficiency toward ceftazidime); Klebsiella aerogenes [Perilli 2008]
- G240H (kcat/Km for cefotaxime is 5fold higher than wild-type value, kcat/Km for cephalothin is 6.4fold higher than wild-type value, kcat/Km for cefazolin is 2.3fold higher than wild-type value, kcat/Km for benzylpenicillin is 3.9fold lower than wild-type value); plasmid pQE32Chl17 [De Wals 2009]
- G69S/A74T/G200R (naturally occuring genetic variation); Klebsiella pneumoniae [Makena 2015]
- G984A (inactive); Yersinia enterocolitica [de la Prieta 2006]
- G984A (mutant, inactive); Yersinia enterocolitica [de la Prieta 2006]
- H116C (site-directed mutagenesis. Mutant binds 0.33 equiv of Zn2+); Stenotrophomonas maltophilia [Hu 2008c]
- H118A (site-directed mutant of CphA, generated and characterized, H118A and H196A mutations lead to a decrease of at least 1000fold in activity against carbapenems compared with the wild-type enzyme); Aeromonas hydrophila [Bebrone 2008]
- H118C (site-directed mutagenesis); Stenotrophomonas maltophilia [Hu 2008c]
- H121C (site-directed mutagenesis. Mutant binds 0.11 equiv of Zn2+); Stenotrophomonas maltophilia [Hu 2008c]
- H196A (site-directed mutant of CphA, generated and characterized, H118A and H196A mutations lead to a decrease of at least 1000fold in activity against carbapenems compared with the wild-type enzyme); Aeromonas hydrophila [Bebrone 2008]
- H196C (site-directed mutagenesis); Stenotrophomonas maltophilia [Hu 2008c]
- H263A (site-directed mutant of CphA, generated and characterized); Aeromonas hydrophila [Bebrone 2008]
- K104E (thermal stability is increased, mutant enzyme loses activity against oxyimino-cephgalosporins, aztreonam, and ampicillin); Providencia stuartii [Caporale 2004]
- K216A (site-directed mutagenesis, the mutation does not signifcantly affect resistance of the cells against antibiotics); Klebsiella pneumoniae [Kumar 2019]
- K224Q (site-directed mutant of CphA, generated and characterized); Aeromonas hydrophila [Bebrone 2008]
- K226Q (site-directed mutant of CphA, generated and characterized); Aeromonas hydrophila [Bebrone 2008]
- K232N (increase in Ki-value for clavulanic acid, little difference in the hydrolytic profile of beta-lactams compared to wild-type); Burkholderia pseudomallei [Keith 2005]
- K234A (no significant structural change, mutant with decreased Km 1-2 orders of magnitude and kcat 2-3 orders of magnitude); Bacillus licheniformis [Ellerby 1990]
- K234E (no significant structural change, mutant with decreased Km 1-2 orders of magnitude and kcat 2-3 orders of magnitude); Bacillus licheniformis [Ellerby 1990]
- K73A (site-directed mutagenesis, inactive mutant, substrate/inhibitor binding structure); Mycobacterium tuberculosis [Hazra 2014]
- K73A (site-directed mutagenesis, inactive mutant. The Lys73Ala mutant form of BlaC permits the structural identification of the Michaelis complex, but has no catalytic activity, indicating Lys73 is essential for the acylation step); Mycobacterium tuberculosis [Chow 2013]
- L162F (random mutagenesis); Burkholderia thailandensis [Hwang 2014]
- L169P (random mutagenesis); Burkholderia thailandensis [Hwang 2014]
- L169Q (random mutagenesis); Burkholderia thailandensis [Hwang 2014]
- L169R (random mutagenesis); Burkholderia thailandensis [Hwang 2014]
- L316I (substitution is located within the R2 loop that is considered the hotspot region responsible for the extended substrate spectrum in class C beta-lactamases); Citrobacter freundii [Ahmed 2008]
- M154L (naturally occuring genetic variation); Escherichia coli [Makena 2015]
- M154L/G222D (naturally occuring genetic variation); Escherichia coli [Makena 2015]
- M182T (side directed mutagenesis); Klebsiella aerogenes [Perilli 2008]
- M182T/T195S/A224V (mutant selected by a directed evolution strategy. It is allosterically downregulated by Zn2+, Ni2+ and Co2+ with binding affinities around 300 microM); Escherichia coli [Mathieu 2010]
- N116H/N220G (mutant enzyme with a broader specificity than wild type CphA); Aeromonas hydrophila [Horsfall 2007]
- N116H/N220G (site-directed mutant of CphA, generated and characterized); Aeromonas hydrophila [Bebrone 2008]
- N116H/N220G/K224Q (site-directed mutant of CphA, generated and characterized); Aeromonas hydrophila [Bebrone 2008]
- N136D (random mutagenesis); Burkholderia thailandensis [Hwang 2014]
- N136K (random mutagenesis); Burkholderia thailandensis [Hwang 2014]
- N136T (random mutagenesis); Burkholderia thailandensis [Hwang 2014]
- N152A (site-directed mutagenesis, 6300fold reduced kinetic efficiency compared to the wild-type enzyme); Escherichia coli [Trehan 2001]
- N166A/170G (kcat/KM for ampicillin is 725fold lower than wild-type value, kcat/KM for penicillin G is 850fold lower than wild-type value); plasmid pBG66 [Brown 2009]
- N170A (kcat/KM for ampicillin is 17fold lower than wild-type value, kcat/KM for penicillin G is 6fold lower than wild-type value, kcat/KM for cephalexin is 10fold lower than wild-type value, kcat/KM for cephalothin is 5fold lower than wild-type value); plasmid pBG66 [Brown 2009]
- N170G (very efficient at hydrolyzing substrates that contain a primary amine in the antibiotic R-group that would be close to the Asn170 side chain in the acyl-intermediate. The X-ray structure of the N170G enzyme indicates that the position of an active site water important for deacylation is altered compared with the wild-type enzyme. N170G TEM-1 hydrolyzes ampicillin efficiently because of substrate-assisted catalysis where the primary amine of the ampicillin R-group positions the hydrolytic water and allows for efficient deacylation. kcat/KM for ampicillin is 3.5fold lower than wild-type value, kcat/KM for penicillin G is 1.6fold lower than wild-type value, kcat/KM for cephalexin is 1.7fold lower than wild-type value, kcat/KM for cephalothin is 40fold lower than wild-type value); plasmid pBG66 [Brown 2009]
- N170H (random mutagenesis); Burkholderia thailandensis [Hwang 2014]
- N170K (random mutagenesis); Burkholderia thailandensis [Hwang 2014]
- N170Y (random mutagenesis); Burkholderia thailandensis [Hwang 2014]
- N220G (kinetic parameters of the wild-type and N220G mutant enzymes are not significantly different); Aeromonas hydrophila [Garau 2005]
- N276D (reduced susceptibility to ampicillin/clavulanate while maintaining high-level resistance to ampicillin. Slightly diminished kcat/Km for all substrates tested. 5-fold increase in Ki for clavulanate and a 40% reduction in kinact/KI); synthetic construct [Drawz 2009]
- P174del (random mutagenesis); Burkholderia thailandensis [Hwang 2014]
- P174L (random mutagenesis); Burkholderia thailandensis [Hwang 2014]
- P174S (random mutagenesis); Burkholderia thailandensis [Hwang 2014]
- P226A (site-directed mutagenesis, the mutant has 92% reduced activity compared to wild-type); Escherichia coli [Avci 2016]
- P252A (site-directed mutagenesis, the mutant has 85% reduced activity compared to wild-type); Escherichia coli [Avci 2016]
- P28A (naturally occuring genetic variation, the P28A substitution occurs in the predicted N-terminal periplasmic signal peptide); Acinetobacter baumannii [Makena 2015]

References:
[Yamamoto 1976] Yamamoto, S.; Lampen, J.O. Purification of plasma membrane penicillinase from Bacillus licheniformis 749/C and comparison with exoenzyme (1976), J. Biol. Chem., 251, 4095-4101.
[Vakulenko 1999] Vakulenko, S.B.; Taibi-Tronche, P.; Toth, M.; Massova, I.; Lerner, S.A.; Mobashery, S. Effects on substrate profile by mutational substitutions at position 164 and 179 of the class A TEMpUC19beta-lactamase from Escherichia coli (1999), J. Biol. Chem., 274, 23052-23060.
[Guo 1999] Guo, F.; Huynh, J.; Dmitrienko, G.I.; Viswanatha, T.; Clarke, A.J. The role of the non-conserved residue at position 104 of class A beta-lactamases in susceptibility to mechanism-based inhibitors (1999), Biochim. Biophys. Acta, 1431, 132-147.
[Viadiu 1995] Viadiu, H.; Osuna, J.; Fink, A.L.; Soberon, X. A new TEM beta-lactamase double mutant with broadened specificity reveals substrate-dependent functional interactions (1995), J. Biol. Chem., 270, 781-787.
[Thornewell 1992] Thornewell, J.; Waley, G. Site-directed mutagenesis and substrate-induced inactivation of beta-lactamase I (1992), Biochem. J., 288, 1045-1051.
[Ellerby 1990] Ellerby, L.M.; Escobar, W.A.; Fink, A.L.; Mitchinson, C.; Wells, J.A. The role of lysine-234 in beta-lactamase catalysis probed by site directed mutagenesis (1990), Biochemistry, 29, 5797-5806.
[Trehan 2001] Trehan, I.; Beadle, B.M.; Shoichet, B.K. Inhibition of AmpC beta-lactamase through a destabilizing interaction in the active site (2001), Biochemistry, 40, 7992-7999.
[Zhang 2004] Zhang, Z.; Palzkill, T. Dissecting the protein-protein interface between beta-lactamase inhibitory protein and class A beta-lactamases (2004), J. Biol. Chem., 279, 42860-42866.
[Garrity 2004] Garrity, J.D.; Carenbauer, A.L.; Herron, L.R.; Crowder, M.W. Metal binding Asp-120 in metallo-beta-lactamase L1 from Stenotrophomonas maltophilia plays a crucial role in catalysis (2004), J. Biol. Chem., 279, 920-927.
[Caporale 2004] Caporale, B.; Franceschini, N.; Perilli, M.; Segatore, B.; Rossolini, G.M.; Amicosante, G. Biochemical characterization of laboratory mutants of extended-spectrum beta-lactamase TEM-60 (2004), Antimicrob. Agents Chemother., 48, 3579-3582.
[Keith 2005] Keith, K.E.; Oyston, P.C.; Crossett, B.; Fairweather, N.F.; Titball, R.W.; Walsh, T.R.; Brown, K.A. Functional characterization of OXA-57, a class D beta-lactamase from Burkholderia pseudomallei (2005), Antimicrob. Agents Chemother., 49, 1639-1641.
[Wang 2006] Wang, F.; Cassidy, C.; Sacchettini, J.C. Crystal structure and activity studies of the Mycobacterium tuberculosis beta-lactamase reveal its critical role in resistance to beta-lactam antibiotics (2006), Antimicrob. Agents Chemother., 50, 2762-2771.
[de la Prieta 2006] de la Prieta, M.C.; Francia, M.V.; Seoane, A.; Lobo, J.M. Characterization of defective beta-lactamase genes in Yersinia enterocolitica (2006), J. Antimicrob. Chemother., 58, 661-664.
[Yamaguchi 2005] Yamaguchi, Y.; Kuroki, T.; Yasuzawa, H.; Higashi, T.; Jin, W.; Kawanami, A.; Yamagata, Y.; Arakawa, Y.; Goto, M.; Kurosaki, H. Probing the role of Asp-120(81) of metallo-beta-lactamase (IMP-1) by site-directed mutagenesis, kinetic studies, and X-ray crystallography (2005), J. Biol. Chem., 280, 20824-20832.
[Garau 2005] Garau, G.; Bebrone, C.; Anne, C.; Galleni, M.; Frere, J.M.; Dideberg, O. A metallo-beta-lactamase enzyme in action: crystal structures of the monozinc carbapenemase CphA and its complex with biapenem (2005), J. Mol. Biol., 345, 785-795.
[Horsfall 2007] Horsfall, L.E.; Garau, G.; Lienard, B.M.; Dideberg, O.; Schofield, C.J.; Frere, J.M.; Galleni, M. Competitive inhibitors of the CphA metallo-beta-lactamase from Aeromonas hydrophila (2007), Antimicrob. Agents Chemother., 51, 2136-2142.
[Helfand 2007] Helfand, M.S.; Taracila, M.A.; Totir, M.A.; Bonomo, R.A.; Buynak, J.D.; van den Akker, F.; Carey, P.R. Raman crystallographic studies of the intermediates formed by Ser130Gly SHV, a beta-lactamase that confers resistance to clinical inhibitors (2007), Biochemistry, 46, 8689-8699.
[Takeda 2008] Takeda, S.; Nakai, T.; Ikeda, F.; Hatano, K. Overproduction of a metallo-beta-lactamase by a strong promoter causes high-level imipenem resistance in a clinical isolate of Pseudomonas aeruginosa (2008), Chemotherapy, 54, 181-187.
[Pena 2008] Pena, A.; Donato, A.M.; Alves, A.F.; Leitใo, R.; Cardoso, O.M. Detection of Pseudomonas aeruginosa producing metallo-beta-lactamase VIM-2 in a central hospital from Portugal (2008), Eur. J. Clin. Microbiol. Infect. Dis., 27, 1269-1271.
[Cardoso 2008] Cardoso, O.; Alves, A.F.; Leitao, R. Metallo-beta-lactamase VIM-2 in Pseudomonas aeruginosa isolates from a cystic fibrosis patient (2008), Int. J. Antimicrob. Agents, 31, 375-379.
[Koh 2008] Koh, T.H.; Yamaguchi, K.; Ishii, Y. Characterisation of the metallo-beta-lactamase VIM-6 and its genetic support (2008), Int. J. Antimicrob. Agents, 32, 446-449.
[Picao 2008] Picao, R.C.; Andrade, S.S.; Nicoletti, A.G.; Campana, E.H.; Moraes, G.C.; Mendes, R.E.; Gales, A.C. Metallo-beta-Lactamase detection: comparative evaluation of double-disk synergy versus combined disk tests for IMP, GIM, SIM, SPM or VIM-producing isolates (2008), J. Clin. Microbiol., 46, 2028-2037.
[Kalai Blagui 2008a] Kalai Blagui, S.; Achour, W.; Abdeladhim, A.; Ben Hassen, A. Identification of SHV-type extended spectrum beta-lactamase genes in Pseudomonas aeruginosa by PCR-restriction fragment length polymorphism and insertion site restriction-PCR. (2008), Pathol. Biol., 57, 420-424.
[Hu 2008b] Hu, R.; Huang, K.; Wu, L.; Hsiao, Y.; Yang, T. Induction of L1 and L2 beta -lactamases of Stenotrophomonas maltophilia (2008), Antimicrob. Agents Chemother., 52, 1198-1200.
[Perilli 2008] Perilli, M.; Celenza, G.; De Santis, F.; Pellegrini, C.; Forcella, C.; Rossolini, G.M.; Stefani, S.; Amicosante, G. E240V substitution increases catalytic efficiency toward ceftazidime in a new natural TEM-type extended-spectrum beta -lactamase, TEM-149, from Enterobacter aerogenes and Serratia marcescens clinical isolates (2008), Antimicrob. Agents Chemother., 52, 915-919.
[Leonard 2008] Leonard, D.A.; Hujer, A.M.; Smith, B.A.; Schneider, K.D.; Bethel, C.R.; Hujer, K.M.; Bonomo, R.A. The role of OXA-1 beta -lactamase Asp66 in the stabilization of the active-site carbamate group and in substrate turnover (2008), Biochem. J., 410, 455-462.
[Bebrone 2008] Bebrone, C.; Anne, C.; Kerff, F.; Garau, G.; De Vriendt, K.; Lantin, R.; Devreese, B.; Van Beeumen, J.; Dideberg, O.; Frere, J.; Galleni, M. Mutational analysis of the zinc- and substrate-binding sites in the CphA metallo-beta -lactamase from Aeromonas hydrophila (2008), Biochem. J., 414, 151-159.
[Hu 2009a] Hu, Z.; Spadafora, L.J.; Hajdin, C.E.; Bennett, B.; Crowder, M.W. Structure and mechanism of copper- and nickel-substituted analogues of metallo-beta -lactamase L1 (2009), Biochemistry, 48, 2981-2989.
[Ahmed 2008] Ahmed, A.M.; Shimamoto, T. Emergence of a cefepime- and cefpirome-resistant Citrobacter freundii clinical isolate harbouring a novel chromosomally encoded AmpC beta -lactamase, CMY-37 (2008), Int. J. Antimicrob. Agents, 32, 256-261.
[Hu 2008c] Hu, Z.; Periyannan, G.; Bennett, B.; Crowder, M.W. Role of the Zn1 and Zn2 sites in Metallo-beta -lactamase L1 (2008), J. Am. Chem. Soc., 130, 14207-14216.
[Sharma 2008] Sharma, N.; Hu, Z.; Crowder, M.W.; Bennett, B. Conformational changes in the metallo-beta -lactamase ImiS during the catalytic reaction: An EPR spectrokinetic study of Co(II)-spin label interactions (2008), J. Am. Chem. Soc., 130, 8215-8222.
[Badarau 2008] Badarau, A.; Page, M.I. Loss of enzyme activity during turnover of the Bacillus cereus beta -lactamase catalyzed hydrolysis of beta -lactams due to loss of zinc ion (2008), J. Biol. Inorg. Chem., 13, 919-928.
[Drawz 2009] Drawz, S.M.; Bethel, C.R.; Hujer, K.M.; Hurless, K.N.; Distler, A.M.; Caselli, E.; Prati, F.; Bonomo, R.A. The role of a second-shell residue in modifying substrate and inhibitor interactions in the SHV beta-lactamase: a study of ambler position Asn276 (2009), Biochemistry, 48, 4557-4566.
[Brown 2009] Brown, N.G.; Shanker, S.; Prasad, B.V.; Palzkill, T. Structural and biochemical evidence that a TEM-1 beta-lactamase N170G active site mutant acts via substrate-assisted catalysis (2009), J. Biol. Chem., 284, 33703-33712.
[De Wals 2009] De Wals, P.Y.; Doucet, N.; Pelletier, J.N. High tolerance to simultaneous active-site mutations in TEM-1 beta-lactamase: Distinct mutational paths provide more generalized beta-lactam recognition (2009), Protein Sci., 18, 147-160.
[Risso 2009] Risso, V.A.; Primo, M.E.; Ermacora, M.R. Re-engineering a beta-lactamase using prototype peptides from a library of local structural motifs (2009), Protein Sci., 18, 440-449.
[Lee 2011] Lee, K.; Yum, J.H.; Yong, D.; Jeong, S.H.; Rossolini, G.M.; Docquier, J.D.; Chong, Y. Biochemical characterization of the TEM-107 extended-spectrum beta-lactamase in a Klebsiella pneumoniae isolate from South Korea (2011), Antimicrob. Agents Chemother., 55, 5930-5932.
[Pelto 2010] Pelto, R.B.; Pratt, R.F. Serendipitous discovery of alpha-hydroxyalkyl esters as beta-lactamase substrates (2010), Biochemistry, 49, 10496-10506.
[Wong 2011] Wong, W.T.; Chan, K.C.; So, P.K.; Yap, H.K.; Chung, W.H.; Leung, Y.C.; Wong, K.Y.; Zhao, Y. Increased structural flexibility at the active site of a fluorophore-conjugated beta-lactamase distinctively impacts its binding toward diverse cephalosporin antibiotics (2011), J. Biol. Chem., 286, 31771-31780.
[Guntas 2012] Guntas, G.; Kanwar, M.; Ostermeier, M. Circular permutation in the omega-loop of TEM-1 beta-lactamase results in improved activity and altered substrate specificity (2012), PLoS ONE, 7, e35998.
[Yi 2012] Yi, H.; Cho, K.H.; Cho, Y.S.; Kim, K.; Nierman, W.C.; Kim, H.S. Twelve Positions in a beta-lactamase that can expand its substrate spectrum with a single amino acid substitution (2012), PLoS ONE, 7, e37585.
[Ke 2012] Ke, W.; Laurent, A.H.; Armstrong, M.D.; Chen, Y.; Smith, W.E.; Liang, J.; Wright, C.M.; Ostermeier, M.; van den Akker, F. Structure of an engineered beta-lactamase maltose binding protein fusion protein: insights into heterotropic allosteric regulation (2012), PLoS ONE, 7, e39168.
[Mathieu 2010] Mathieu, V.; Fastrez, J.; Soumillion, P. Engineering allosteric regulation into the hinge region of a circularly permuted TEM-1 beta-lactamase (2010), Protein Eng. Des. Sel., 23, 699-709.
[Hanes 2011] Hanes, M.; Reynolds, K.; Mcnamara, C.; Ghosh, P.; Bonomo, R.; Kirsch, J.; Handel, T. Specificity and cooperativity at beta-lactamase position 104 in TEM-1/BLIP and SHV-1/BLIP interactions (2011), Proteins Struct. Funct. Bioinform., 79, 1267-1276.
[Hwang 2014] Hwang, J.; Cho, K.H.; Song, H.; Yi, H.; Kim, H.S. Deletion mutations conferring substrate spectrum extension in the class A beta-lactamase (2014), Antimicrob. Agents Chemother., 58, 6265-6269.
[Chow 2013] Chow, C.; Xu, H.; Blanchard, J.S. Kinetic characterization of hydrolysis of nitrocefin, cefoxitin, and meropenem by beta-lactamase from Mycobacterium tuberculosis (2013), Biochemistry, 52, 4097-4104.
[Hazra 2014] Hazra, S.; Xu, H.; Blanchard, J.S. Tebipenem, a new carbapenem antibiotic, is a slow substrate that inhibits the beta-lactamase from Mycobacterium tuberculosis (2014), Biochemistry, 53, 3671-3678.
[Dubee 2015] Dubee, V.; Bernut, A.; Cortes, M.; Lesne, T.; Dorchene, D.; Lefebvre, A.L.; Hugonnet, J.E.; Gutmann, L.; Mainardi, J.L.; Herrmann, J.L.; Gaillard, J.L.; Kremer, L.; Arthur, M. beta-Lactamase inhibition by avibactam in Mycobacterium abscessus (2015), J. Antimicrob. Chemother., 70, 1051-1058.
[Makena 2015] Makena, A.; Brem, J.; Pfeffer, I.; Geffen, R.E.; Wilkins, S.E.; Tarhonskaya, H.; Flashman, E.; Phee, L.M.; Wareham, D.W.; Schofield, C.J. Biochemical characterization of New Delhi metallo-beta-lactamase variants reveals differences in protein stability (2015), J. Antimicrob. Chemother., 70, 463-469.
[White 2019] White, D.S.; Choy, C.J.; Moural, T.W.; Martin, S.E.; Wang, J.; Gargaro, S.; Kang, C.; Berkman, C.E. Bis(benzoyl) phosphate inactivators of beta-lactamase C from Mtb (2019), Bioorg. Med. Chem. Lett., 29, 2116-2118 .
[Kumar 2018] Kumar, G.; Biswal, S.; Nathan, S.; Ghosh, A.S. Glutamate residues at positions 162 and 164 influence the beta-lactamase activity of SHV-14 obtained from Klebsiella pneumoniae (2018), FEMS Microbiol. Lett., 365, fnx259 .
[Kumar 2019] Kumar, G.; Issa, B.; Biswal, S.; Jain, D.; Bhattacharjee, A.; Ghosh, A.S. Glutamic acid at position 152 and serine at position 191 are the key residues required for the metallo-beta-lactamase activity of NDM-7 (2019), Int. J. Antimicrob. Agents, 55, 105824 .
[Avci 2016] Avci, F.G.; Altinisik, F.E.; Vardar Ulu, D.; Ozkirimli Olmez, E.; Sariyar Akbulut, B. An evolutionarily conserved allosteric site modulates beta-lactamase activity (2016), J. Enzyme Inhib. Med. Chem., 31, 33-40 .
[Bansal 2017] Bansal, A.; Kar, D.; Pandey, S.D.; Matcha, A.; Kumar, N.G.; Nathan, S.; Ghosh, A.S. A tyrosine residue along with a glutamic acid of the omega-like loop governs the beta-lactamase activity of MSMEG_4455 in Mycobacterium smegmatis (2017), Protein J., 36, 220-227 .